glucosinolate biosynthesis from trihomomethionine

Organisms with evidence: Arabidopsis thaliana col
Source: MetaCyc

Steps:
1. L-trihomomethionine + 2 oxygen + 2 reduced [NADPH-hemoprotein reductase] => (E)-6-(methylsulfanyl)hexanal oxime + CO2 + 3 H2O + 2 oxidized [NADPH-hemoprotein reductase] (EC 1.14.14.42; RXNQT-4310)
   enzyme: CYP79F1 trihomomethionine monooxygenase [Arabidopsis thaliana], encoded by CYP79F1 (At1g16410)
2. (E)-6-(methylsulfanyl)hexanal oxime + oxygen + a reduced [NADPH-hemoprotein reductase] => 1-(methylsulfanyl)-6-aci-nitrohexane + H2O + an oxidized [NADPH-hemoprotein reductase] (RXN-11416)
   enzyme: CYP83A1 monooxygenase [Arabidopsis thaliana], encoded by CYP83A1 (At4g13770)
3. 1-(methylsulfanyl)-6-aci-nitrohexane + glutathione => (E)-1-(glutathion-S-yl)-N-hydroxy-ω-(methylsulfanyl)hexan-1-imine + H2O (RXN-11424; spontaneous)
   enzyme: Cytochrome P450 83A1 [Arabidopsis thaliana], encoded by CYP83A1 (At4g13770)
4. (E)-1-(glutathion-S-yl)-N-hydroxy-ω-(methylsulfanyl)hexan-1-imine + H2O => (E)-1-(L-cysteinylglycin-S-yl)-N-hydroxy-ω-(methylsulfanyl)hexan-1-imine + L-glutamate (EC 3.4.19.16; RXN-11432)
   enzyme: 6-methylthiohexylhydroximoyl-glutathione γ-glutamyl peptidase [Arabidopsis thaliana], encoded by GGP1 (At4g30530)
5. (E)-1-(L-cysteinylglycin-S-yl)-N-hydroxy-ω-(methylsulfanyl)hexan-1-imine + H2O => (E)-1-(L-cystein-S-yl)-N-hydroxy-ω-(methylsulfanyl)hexan-1-imine + glycine (EC 3.4.13.23; RXN-19593)
   no enzyme is linked to this step in the database
6. (E)-1-(L-cystein-S-yl)-N-hydroxy-ω-(methylsulfanyl)hexan-1-imine + H2O => (E)-ω-(methylsulfanyl)hexyl-thiohydroximate + pyruvate + ammonium (EC 4.4.1.13; RXNQT-4320)
   enzyme: (E)-1-(L-cystein-S-yl)-N-hydroxy-ω-(methylsulfanyl)hexan-1-imine C-S lyase [Arabidopsis thaliana], encoded by SUR1 (At2g20610); cofactors: pyridoxal 5'-phosphate
7. (E)-1-(L-cysteinylglycin-S-yl)-N-hydroxy-ω-(methylsulfanyl)hexan-1-imine + H2O => (E)-ω-(methylsulfanyl)hexyl-thiohydroximate + L-seryl-glycine (EC 4.4.1.M2; RXN-11440)
   enzyme: (E)-1-(glycylcystein-S-yl)-6-(methylthio)-hexylhydroximate C-S lyase [Arabidopsis thaliana], encoded by SUR1 (At2g20610); cofactors: pyridoxal 5'-phosphate
   follows step 4
8. UDP-α-D-glucose + (E)-ω-(methylsulfanyl)hexyl-thiohydroximate => H+ + 5-(methylsulfanyl)pentyl-desulfoglucosinolate + UDP (EC 2.4.1.195; RXNQT-4325)
   enzyme: UDP-glucose: 6-methylthiohexylhydroximate S-glucosyltransferase [Arabidopsis thaliana], encoded by UGT74B1 (At1g24100)
   follows step 6
9. 3'-phosphoadenylyl-sulfate + 5-(methylsulfanyl)pentyl-desulfoglucosinolate => adenosine 3',5'-bisphosphate + H+ + 5-(methylsulfanyl)pentyl-glucosinolate (EC 2.8.2.38; RXNQT-4330)
   enzyme: 5-(methylthio)pentyldesulfoglucosinolate sulfotransferase [Arabidopsis thaliana], encoded by SOT18 (At1g74090)
   enzyme: 5-methylthiopentyldesulfoglucosinolate sulfotransferase [Arabidopsis thaliana], encoded by SOT17 (At1g18590)
10. 5-(methylsulfanyl)pentyl-glucosinolate + oxygen + NADPH + H+ => 5-(methylsulfinyl)pentyl-glucosinolate + H2O + NADP+ (EC 1.14.13.237; RXNQT-4335)
   enzyme: 5-(methylthio)pentylglucosinolate S-oxygenase [Arabidopsis thaliana], encoded by GS-OX3 (At1g62560), GS-OX2 (At1g62540), GS-OX4 (At1g62570), GS-OX1 (At1g65860)
11. 5-(methylsulfinyl)pentyl-glucosinolate + oxygen => 4-pentenyl-glucosinolate + methanesulfonate + H+ (EC 1.14.11.M8; RXNQT-4344)
   enzyme: 5-(methylsulfinyl)pentyl glucosinolate dioxygenase [Arabidopsis thaliana], encoded by AOP2 (Q945B5)

Genes (12): CYP79F1, CYP83A1, GGP1, SUR1, UGT74B1, SOT18, SOT17, GS-OX3, GS-OX2, GS-OX4, GS-OX1, AOP2

Identifier: PWYQT-4472
Pathway class: Glucosinolate Biosynthesis
Linked pathways: 7-(methylsulfanyl)-2-oxoheptanoate -> aliphatic glucosinolate biosynthesis, side chain elongation cycle
Expected taxonomic range: Brassicales
References: PMID 19483696, 18799661, 20303821

Summary:
Glucosinolates are nitrogen and sulfur containing secondary metabolites found mainly in the order Capparales, which includes crop plants such as oilseed rape, and the model plant Arabidopsis of the Brassicaceae family. Glucosinolates play an important role in plant defense. They also give the typical sharp taste and odor to many members of the Brassicaceae family such as mustard.

Glucosinolates are derived from amino acids including methionine, phenylalanine and tyrosine, or tryptophan and are grouped into aliphatic, aromatic, and indolic glucosinolates, respectively. Most of our knowledge on glucosinolate metabolism came from studies in Arabidopsis. Arabidopsis accumulates over 30 different glucosinolates, of which the majority are aliphatic glucosinolates derived from chain elongated methionine (range from homomethionine to hexahomomethionine) (compare aliphatic glucosinolate biosynthesis, side chain elongation cycle). The profile of these glucosinolates varies a lot among Arabidopsis ecotypes, a result of allelic variation of the genes involved in glucosinolate biosynthesis.

The conversion of aldoxime to thiohydroximate in glucosinolate biosynthesis involves the incorporation of reduced sulfur. Cysteine was previously suggested to be the sulfur-donor. Recent evidence indicates, however, glutathione is more likely to be the sulfur-donating molecule [PMID 19483696].
